PDHA1: innate immunity interactions
Curated in InnateDB. Organism: Homo sapiens.

- ADRB2 physically associates with PDHA1 (physical association). coimmunoprecipitation, epithelial cell, embryonic kidney cell line, PMID 23798571